# lymphoid enhancer-binding factor 1
KEGG ortholog K04492
Symbol: LEF1

Pathways
* Wnt signaling pathway (map04310)
* Hippo signaling pathway (map04390)
* Cadherin signaling (map04519)
* Adherens junction (map04520)
* Melanogenesis (map04916)
* Cushing syndrome (map04934)
* Alcoholic liver disease (map04936)
* Salmonella infection (map05132)
* Kaposi sarcoma-associated herpesvirus infection (map05167)
* Pathways in cancer (map05200)
* Colorectal cancer (map05210)
* Endometrial cancer (map05213)
* Prostate cancer (map05215)
* Thyroid cancer (map05216)
* Basal cell carcinoma (map05217)
* Acute myeloid leukemia (map05221)
* Breast cancer (map05224)
* Hepatocellular carcinoma (map05225)
* Gastric cancer (map05226)
* Arrhythmogenic right ventricular cardiomyopathy (map05412)

Diseases
* Hypohidrotic ectodermal dysplasia (H00651)

Functional classification
* KEGG Orthology (KO) > Brite Hierarchies > Protein families: genetic information processing > Transcription factors
* Transcription factors > Eukaryotic type > beta-Scaffold factors with minor groove contacts > HMG TCF-1

Genes in model organisms
* Homo sapiens (human): LEF1
* Mus musculus (house mouse): Lef1
* Rattus norvegicus (rat): Lef1
* Danio rerio (zebrafish): lef1

References
* Hovanes K et al. The human LEF-1 gene contains a promoter preferentially active in lymphocytes and encodes multiple isoforms derived from alternative splicing. Nucleic Acids Res 28:1994-2003 (2000) doi:10.1093/nar/28.9.1994
* Arce L et al. Diversity of LEF/TCF action in development and disease. Oncogene 25:7492-504 (2006) doi:10.1038/sj.onc.1210056
